Reactions and enzymes of one metabolic pathway
1. (S)-3-(5-oxo-4,5-dihydro-3H-imidazol-4-yl)propanoate + H2O = N-formimidoyl-L-glutamate + H+
   enzyme: imidazolonepropionase (EC 3.5.2.7) [Homo sapiens AMDHD1; Mus musculus Amdhd1; Bacillus subtilis subsp. subtilis str. 168 hutI]
   note: natural substrates
   ids: KEGG R02288; MetaCyc IMIDAZOLONEPROPIONASE-RXN; BRENDA BR19259
2. L-histidine = urocanate + NH3
   enzyme: histidine ammonia-lyase (EC 4.3.1.3) [Homo sapiens HAL; Mus musculus Hal; Bacillus subtilis subsp. subtilis str. 168 hutH]
   note: natural substrates
   ids: KEGG R01168; MetaCyc HISTIDINE-AMMONIA-LYASE-RXN; SABIO-RK 11319,1406; BRENDA BR3425
3. 3-(5-oxo-4,5-dihydro-3H-imidazol-4-yl)propanoate = urocanate + H2O
   enzyme: urocanate hydratase (EC 4.2.1.49) [Homo sapiens UROC1; Mus musculus Uroc1; Bacillus subtilis subsp. subtilis str. 168 hutU]
   note: multi-step reaction   covalent intermediate with NAD+; natural substrates, multi-step reaction
   ids: KEGG R02914; MetaCyc UROCANATE-HYDRATASE-RXN; BRENDA BR428
4. N-formimidoyl-L-glutamate + H2O = N-formyl-L-glutamate + NH3
   enzyme: formimidoylglutamate deiminase (EC 3.5.3.13)
   note: natural substrates
   ids: KEGG R02286; MetaCyc FORMIMINOGLUTAMATE-DEIMINASE-RXN; SABIO-RK 2251; BRENDA BR22723
5. N-formyl-L-glutamate + H2O = formate + L-glutamate
   enzyme: N-formylglutamate deformylase (EC 3.5.1.68); formylaspartate deformylase (EC 3.5.1.8)
   note: natural substrates
   ids: KEGG R00525; MetaCyc N-FORMYLGLUTAMATE-DEFORMYLASE-RXN; BRENDA BR22707
Gene names in square brackets are Swiss-Prot proteins with that EC number.

Pathway: L-histidine degradation II (MetaCyc pathway; reactions matched in BKMS-react)